Pathway: thiamine diphosphate biosynthesis
Organism: Cronobacter sakazakii (strain ATCC BAA-894) (Enterobacter sakazakii)

Class: Cofactor biosynthesis

Member: Thiazole synthase, gene thiG (ESA_03683), UniProt A7MQQ2, EC 2.8.1.10
  [ThiS sulfur-carrier protein]-C-terminal-Gly-aminoethanethioate + 2-iminoacetate + 1-deoxy-D-xylulose 5-phosphate = [ThiS sulfur-carrier protein]-C-terminal Gly-Gly + 2-[(2R,5Z)-2-carboxy-4-methylthiazol-5(2H)-ylidene]ethyl phosphate + 2 H2O + H(+) [RHEA:26297]
  Location: Cytoplasm
  Function: Catalyzes the rearrangement of 1-deoxy-D-xylulose 5-phosphate (DXP) to produce the thiazole phosphate moiety of thiamine. Sulfur is provided by the thiocarboxylate moiety of the carrier protein ThiS. In vitro, sulfur can be provided by H(2)S.
  Evidence for the pathway: by sequence model

Sub-pathway: 4-methyl-5-(2-phosphoethyl)-thiazole from 5-(2-hydroxyethyl)-4-methylthiazole
Step 1 of 1: Hydroxyethylthiazole kinase, gene thiM (ESA_01133), UniProt A7MHJ8, EC 2.7.1.50
  5-(2-hydroxyethyl)-4-methylthiazole + ATP = 4-methyl-5-(2-phosphooxyethyl)-thiazole + ADP + H(+) [RHEA:24212]
  Cofactors: Mg(2+)
  Evidence for the pathway: by sequence model

Sub-pathway: thiamine phosphate from 4-amino-2-methyl-5-diphosphomethylpyrimidine and 4-methyl-5-(2-phosphoethyl)-thiazole
Step 1 of 1: Thiamine-phosphate synthase, gene thiE (ESA_03680), UniProt A7MJ80, EC 2.5.1.3
  2-[(2R,5Z)-2-carboxy-4-methylthiazol-5(2H)-ylidene]ethyl phosphate + 4-amino-2-methyl-5-(diphosphooxymethyl)pyrimidine + 2 H(+) = thiamine phosphate + CO2 + diphosphate [RHEA:47844]
  2-(2-carboxy-4-methylthiazol-5-yl)ethyl phosphate + 4-amino-2-methyl-5-(diphosphooxymethyl)pyrimidine + 2 H(+) = thiamine phosphate + CO2 + diphosphate [RHEA:47848]
  4-methyl-5-(2-phosphooxyethyl)-thiazole + 4-amino-2-methyl-5-(diphosphooxymethyl)pyrimidine + H(+) = thiamine phosphate + diphosphate [RHEA:22328]
  Cofactors: Mg(2+)
  Function: Condenses 4-methyl-5-(beta-hydroxyethyl)thiazole monophosphate (THZ-P) and 2-methyl-4-amino-5-hydroxymethyl pyrimidine pyrophosphate (HMP-PP) to form thiamine monophosphate (TMP).
  Evidence for the pathway: by sequence model
